AglR regulon
Rhodobacterales bacterium HTCC2654, RegPrecise 3

Biological process: Alpha-glucosides utilization
Effector: Alpha-glucoside; Maltose; Sucrose; Trehalose
Regulator family: LacI
Regulator locus tag: RB2654_03744
Regulog: AglR - Rhodobacterales
Regulator type: Transcription factor
Regulation mode: repressor
Size: 8 genes in 2 operons
Method: comparative genomics reconstruction; positions are relative to the first gene's start codon

Regulated operons:
- aglR-RSP_2874-glk. Site: GCTCCAAACCGTTTTGGATG at -170 (score 5.6). Genes: aglR (RB2654_03744): Transcriptional regulator of alpha-glucoside utilization, LacI family; RSP_2874 (RB2654_03749): Beta-glucosidase (EC 3.2.1.21); glk (RB2654_03754): Glucokinase (EC 2.7.1.2).
- aglE-aglF-aglG-aglA-aglK. Site: CATCCAAAACGGTTTGGAGC at -97 (score 5.6). Genes: aglE (RB2654_03739): Alpha-glucoside ABC transporter periplasmic sugar-binding protein; aglF (RB2654_03734): Alpha-glucoside ABC transporter permease protein; aglG (RB2654_03729): Alpha-glucoside ABC transporter permease protein; aglA (RB2654_03724): Alpha-glucosidase AglA; aglK (RB2654_03719): Alpha-glucoside ABC transporter ATP-binding protein.
